holin-like protein
KEGG ortholog K06518
Symbol: cidA

[Functional classification]
  KEGG Orthology (KO) > Brite Hierarchies > Protein families: signaling and cellular processes > Transporters
  Transporters > Other transporters > Pores ion channels

[Genes in model organisms]
  Escherichia coli K-12 MG1655: yohJ
  Bacillus subtilis subsp. subtilis 168: ywbH, yxzK
  Pseudomonas aeruginosa PAO1: PA3432, PA4014

[Cross-references]
  COG: COG1380
  TC: 1.E.14.1

[References]
  Rice KC et al. The Staphylococcus aureus cidAB operon: evaluation of its role in regulation of murein hydrolase activity and penicillin tolerance. J Bacteriol 185:2635-43 (2003) doi:10.1128/JB.185.8.2635-2643.2003
  Ranjit DK et al. Staphylococcus aureus CidA and LrgA proteins exhibit holin-like properties. J Bacteriol 193:2468-76 (2011) doi:10.1128/JB.01545-10
